Pathway figure: The reported nicotine degradation pathways in bacteria (a) and eukaryotes (b)
Paper: Transcriptome analysis of genes and metabolic pathways associated with nicotine degradation in Aspergillus oryzae 112822. Chunjuan He, et al. BMC Genomics. 2019;20:86. PMC6346535, S1

Caption: The reported nicotine degradation pathways in bacteria (a) and eukaryotes (b). Nicotine degradation pathways in bacteria are represented by the pyridine pathway of A. nicotinovorans, the pyrrolidine pathway of P. putidia S16, and the VPP pathway of Ochrobactrum sp. Strain SJY1; the demethylation pathways in eukaryotes are inordinately described for A. oryzae 112822, M. gypseum ATCC11395, P. filamentosa JTS-208, C. echinulata IFO-4444, Nicotiana plumbaginifolia and human. NDHSML, nicotine dehydrogenase; VppASL, nicotine hydroxylase; 6HLNO and VppB, 6-HN oxidases; KDHSML, ketone dehydrogenase; DHPONH, 2, 6-dihydroxypseudooxynicotine hydrolase; DHPH, 2, 6-dihydroxypyridine 3-hydroxylase; AO, amine oxidase; MABO, γ-N-methylaminobutyrate oxidase; NicA1 and NicA2, nicotine oxidoreductases; Pnao, pseudooxynicotine amidase; Sapd, 3-succinoyl-semialdehyde-pyridine dehydrogenase; SpmABC, 3-succinoyl-pyridine monooxygenase; HspB and VppD, HSP 3-monooxygenases; Hpo and VppE, 2, 5-DHP dioxygenases; Nfo and VppF, N-formylmaleamic acid deformylases; VppG and Ami, maleamate amidases; Iso and VppH, maleate isomerases
